Pentose and glucuronate interconversions in Acinetobacter baumannii AB5075
Subsystem of Curated model of A. baumannii AB5075 (BioModels MODEL2406250009), a genome-scale metabolic model of Acinetobacter baumannii AB5075. It holds 6 reactions and 4 genes.
The model assigns no subsystems; reactions are grouped by the KEGG pathway of their KEGG reaction, so a group may be only a fragment of its pathway.

1. UTP-glucose-1-phosphate uridylyltransferase (irreversible), EC 2.7.7.9, 2.7.7.64
   D-Glucose 1-phosphate + H+ + UTP → Diphosphate + UDPglucose  (cytosol)
   Genes: ABUW_3819

2. UDPglucose 6-dehydrogenase, EC 1.1.1.22
   H2O + 2 NAD+ + UDPglucose → 3 H+ + 2 NADH + UDP-D-glucuronate  (cytosol)
   Genes: ABUW_3818

3. L-ribulose-phosphate 4-epimerase, EC 5.1.3.4
   L-Ribulose 5-phosphate ⇌ D-Xylulose 5-phosphate  (cytosol)
   Genes: ABUW_3681

4. Ribulose 5-phosphate 3-epimerase, EC 5.1.3.1
   D-Ribulose 5-phosphate ⇌ D-Xylulose 5-phosphate  (cytosol)
   Genes: ABUW_3231

5. Xylose isomerase, EC 5.3.1.5
   D-Xylose ⇌ D-Xylulose  (cytosol)

6. Xylulokinase, EC 2.7.1.17
   ATP + D-Xylulose → ADP + H+ + D-Xylulose 5-phosphate  (cytosol)